5-aminooctanal (cpd25683) in ModelSEED biochemistry

formula C8H18NO, charge 1, mass 143.0; SMILES CCCC(=O)CCCC[NH3+]; InChIKey UYCHPUIDXXFEKR-UHFFFAOYSA-O

Synonyms: 8-aminooctan-4-one

MetaCyc CPD-9423

Formed in:
- L-Alanine + 5-ketooctanal <=> Pyruvate + 5-aminooctanal (rxn44473)
Consumed in:
- 5-aminooctanal => H2O + H+ + gamma-Coniceine (rxn25280)
- Pyruvate + H2 + 5-aminooctanal => L-Alanine + 2 H+ + 5-ketooctanal (rxn28410)